CXCL11 (Homo sapiens): relations recorded in NCI Pathway Interaction Database
Pathway Commons derived these pairs by rule from the database's reactions. Any PMIDs belong to those reactions, and may not test the pair.

CXCL11 catalyses a step that precedes the step catalysed by SLC24A1 [PMID 1313429, 1708307, 3919143, 7683662, 7750573, 8125934 and 34 more]; SLC24A2 [PMID 1313429, 1708307, 3919143, 7683662, 7750573, 8125934 and 34 more].